Organism: Saccharomyces cerevisiae S288C
EC: 2.4.1.131

## Function
Required for N-linked oligosaccharide assembly. Has a role in the last step of the synthesis of the Man(5)GlcNAc(2)-PP-dolichol core oligosaccharide on the cytoplasmic face of the endoplasmic reticulum.

## Reactions catalysed
(Mannosyl)3-(N-acetylglucosaminyl)2-diphosphodolichol + Guanosine diphosphate mannose => (Mannosyl)5-(N-acetylglucosaminyl)2-diphosphodolichol + 2 Guanosine diphosphate + 2 Hydrogen Ion

Enzyme or complex: GDP-Man:Man(3)GlcNAc(2)-PP-Dol alpha-1,2-mannosyltransferase (ALG11, UniProt P53954)